Organism: Buchnera aphidicola subsp. Schizaphis graminum (strain Sg)

Sub-pathway: isopentenyl diphosphate from 1-deoxy-D-xylulose 5-phosphate
Step 1 of 6: 1-deoxy-D-xylulose 5-phosphate reductoisomerase, gene dxr (BUsg_229), UniProt Q8K9S7, EC 1.1.1.267
  1-deoxy-D-xylulose 5-phosphate + NADPH + H(+) => 2-C-methyl-D-erythritol 4-phosphate + NADP(+) [RHEA:13717]
  Cofactors: Mg(2+), Mn(2+)
  Evidence for the pathway: by sequence model
Step 2 of 6: 2-C-methyl-D-erythritol 4-phosphate cytidylyltransferase, gene ispD (BUsg_405), UniProt Q8K9D6, EC 2.7.7.60
  2-C-methyl-D-erythritol 4-phosphate + CTP + H(+) = 4-CDP-2-C-methyl-D-erythritol + diphosphate [RHEA:13429]
  Evidence for the pathway: by sequence model
Step 3 of 6: 4-diphosphocytidyl-2-C-methyl-D-erythritol kinase, gene ispE (BUsg_164), UniProt Q8K9X1, EC 2.7.1.148
  4-CDP-2-C-methyl-D-erythritol + ATP = 4-CDP-2-C-methyl-D-erythritol 2-phosphate + ADP + H(+) [RHEA:18437]
  Evidence for the pathway: by sequence model
Step 4 of 6: 2-C-methyl-D-erythritol 2,4-cyclodiphosphate synthase, gene ispF (BUsg_404), UniProt Q8K9D7, EC 4.6.1.12
  4-CDP-2-C-methyl-D-erythritol 2-phosphate = 2-C-methyl-D-erythritol 2,4-cyclic diphosphate + CMP [RHEA:23864]
  Cofactors: a divalent metal cation
  Evidence for the pathway: by sequence model
Step 5 of 6: 4-hydroxy-3-methylbut-2-en-1-yl diphosphate synthase (flavodoxin), gene ispG (BUsg_276), UniProt Q8K9P4, EC 1.17.7.3
  (2E)-4-hydroxy-3-methylbut-2-enyl diphosphate + oxidized [flavodoxin] + H2O + 2 H(+) = 2-C-methyl-D-erythritol 2,4-cyclic diphosphate + reduced [flavodoxin] [RHEA:43604]
  Cofactors: [4Fe-4S] cluster
  Function: Converts 2C-methyl-D-erythritol 2,4-cyclodiphosphate (ME-2,4cPP) into 1-hydroxy-2-methyl-2-(E)-butenyl 4-diphosphate.
  Evidence for the pathway: by sequence model
Step 6 of 6: 4-hydroxy-3-methylbut-2-enyl diphosphate reductase, gene ispH (BUsg_140), UniProt Q8K9Z4, EC 1.17.7.4
  isopentenyl diphosphate + 2 oxidized [2Fe-2S]-[ferredoxin] + H2O = (2E)-4-hydroxy-3-methylbut-2-enyl diphosphate + 2 reduced [2Fe-2S]-[ferredoxin] + 2 H(+) [RHEA:24488]
  dimethylallyl diphosphate + 2 oxidized [2Fe-2S]-[ferredoxin] + H2O = (2E)-4-hydroxy-3-methylbut-2-enyl diphosphate + 2 reduced [2Fe-2S]-[ferredoxin] + 2 H(+) [RHEA:24825]
  Cofactors: [4Fe-4S] cluster
  Function: Catalyzes the conversion of 1-hydroxy-2-methyl-2-(E)-butenyl 4-diphosphate (HMBPP) into a mixture of isopentenyl diphosphate (IPP) and dimethylallyl diphosphate (DMAPP). Acts in the terminal step of the DOXP/MEP pathway for isoprenoid precursor biosynthesis.
  Evidence for the pathway: by sequence model

Pathway: isopentenyl diphosphate biosynthesis via DXP pathway (isoprenoid biosynthesis) in Buchnera aphidicola subsp. Schizaphis graminum (strain Sg).
